Prediction of target genes and circRNA-miRNA-mRNA network
The potential regulatory role of hsa_circ_0004104 in the persistency of atrial fibrillation by promoting cardiac fibrosis via TGF-β pathway. Yuanfeng Gao, et al. BMC Cardiovasc Disord. 2021;21:25. PMC7797150, F4

Prediction of target genes and circRNA-miRNA-mRNA network. a circRNA-miRNA-mRNA network for up regulated circRNAs. Genes targeting TGF-β1 signaling pathway were illustrated with purple color. b circRNA-miRNA-mRNA network for down regulated circRNAs. Genes targeting TGF-β1 signaling pathway were illustrated with purple color

Text mining of the figure suggests these Homo sapiens genes: ZNF549, MCTS1, MED17, GLG1, PLAC8, DCTN5, MYBPC1, IKZF3, GAPVD1, SYNGR1, PPP1R1A, TRIM16L, ACVR2A, ACVR1B, FSTL3, YTHDF1, FUS, STK4, SLC24A4, NUFIP2, PXDN, SRSF3, GRK6, DDX3X, RRM2, SSH2, ID4, SPAG7, TMEM33, SLC30A9, INSIG1, ANKRD49, FRMD3, SLC41A2, DNAJC9, RGS4, SYNPO2L, MLLT6, RMND5A, RFX3, NABP2, MLXIP, STAU1, TGFA, PYROXD1, RTP4, TGIF1, ARPP19, CACNA1E, NCOA3, ZBTB7A, TGFBR3, ELP3, RAB31, KRAS, ZFP3, VPS13D, KMT2A, COLEC12, ZFHX3, USH1G, SOS2, NIN, EIF1, SEC22C, DUSP1, TGIF2LX, VGLL4, TAB1, ADNP, TGFBRAP1, TGFBR1, TGIF2LY, EPHA4, TAB2, SEC24A, ORMDL1, TGFBR2, TAB3, VCAM1, SFRP1, KIF14, GTPBP2, SYNRG, CDC42EP1, ARHGAP21, PPP2CA, GRPEL2, UBE2G1, ANAPC16, SNX4, GJB7, TP53RK, NRBF2, SEMA4C
